delta-12-PGJ2 (cpd03547) in ModelSEED biochemistry

formula C20H29O4, charge -1, mass 333.0; SMILES CCCCC[C@H](O)C/C=C1/C(=O)C=C[C@@H]1C/C=C\CCCC(=O)[O-]; InChIKey TUXFWOHFPFBNEJ-GJGHEGAFSA-M

Synonyms: (5Z,12E,15S)-15-hydroxy-11-oxoprosta-5,9,12-trien-1-oate; 13,14-dihydro-Delta(12)-PGJ2(1-); Delta(12)-prostaglandin J2; Delta-12,14-prostaglandin J2; delta-12-Prostaglandin J2; delta12,14-prostaglandin J2; delta12-PGJ2

KEGG C05958; MetaCyc CPD-25996; ChEBI 133424

Formed in:
- PGJ2 => delta-12-PGJ2 (rxn03430)
Consumed in:
- delta-12-PGJ2 <=> H2O + 15-Deoxy-PGJ2 (rxn04870)